Organism: Escherichia coli (strain 55989 / EAEC)

Sub-pathway: L-lactaldehyde and glycerone phosphate from L-fucose
Step 1 of 3: L-fucose isomerase, gene fucI (EC55989_3081), UniProt B7LEY2, EC 5.3.1.25
  L-fucose = L-fuculose [RHEA:17233]
  Cofactors: Mn(2+)
  Location: Cytoplasm
  Function: Converts the aldose L-fucose into the corresponding ketose L-fuculose.
  Evidence for the pathway: by sequence model

Pathway: L-fucose degradation (carbohydrate degradation) in Escherichia coli (strain 55989 / EAEC).
